Pathway figure: Enzymatic pathways for oxidation of electrochemically reduced hydrogen sulfide
Paper: Electrical energy storage with engineered biological systems. Farshid Salimijazi, et al. J Biol Eng. 2019;13:38. PMC6499964, Fig. 2

Caption: Enzymatic pathways for oxidation of electrochemically reduced hydrogen sulfide. In the Sox (Sulfide oxidation) pathway (a), located in the periplasm of the microorganism, sulfide is bound to the SoxY enzyme through a cysteine-sulfur atom (SoxY-S-) and is sequentially oxidized to sulfate. SoxCD is believed to catalyze the oxidation through to sulfite (SO3-), with the final oxidation to sulfate (SO42-) catalyzed by SoxB. The sulfide quinone oxidoreductase (SQR) pathway (b), includes the formation of the free intermediates elemental sulfur (S0), sulfite (SO32-) and APS (adenosine-5′-phosphosulfate). In this pathway, hydrogen sulfide is first oxidized to sulfur in a 2-electron reaction by a sulfide:quinone reductase (SQR). In Beggiatoa this sulfur precipitates and is stored in intracellular granules. When the supply of sulfide has been depleted, elemental sulfur can be converted back to soluble sulfide and sent to the cytoplasm by the Dissimilatory sulfite reductase (Dsr), a membrane spanning siroheme. Sulfide is further oxidized to sulfite by reverse Dsr (rDsr), then to sulfate by either APS reductase and ATP sulfurylase, or Adenosine 5’-monophosphate (AMP)-independent sulfite dehydrogenase (Sdh). This cycle is completed when sulfate is electrochemically reduced back to sulfide at the cathode. This figure was compiled with information from references [, , , ]
